ModelSEED biochemistry: reactions without an EC number (Primary Database) (part 62 of 108)

21104 reactions.

S-Adenosyl-L-methionine + pseudouridine(1915) in 23S rRNA <=> S-Adenosyl-homocysteine + H+ + N(3)-methylpseudouridine(1915) in 23S rRNA
  42752, rxn51596; Rhea 42752, 42753, 42754, 42755; not balanced as written (CPDFORMERROR)
S-Adenosyl-L-methionine + cytidine(1407) in 16S rRNA <=> S-Adenosyl-homocysteine + H+ + 5-methylcytidine(1407) in 16S rRNA
  42756, rxn51597; Rhea 42756, 42757, 42758, 42759; not balanced as written (CPDFORMERROR)
Formate + 2 H+ + oxidized coenzyme F420-(gamma-L-Glu)(n) <=> CO2 + reduced coenzyme F420-(gamma-L-Glu)(n)
  42764, rxn51598; Rhea 42764, 42765, 42766, 42767; not balanced as written (CPDFORMERROR)
NADP + (S)-2-Hydroxyacid <=> NADPH + 2 H+ + a 2-oxocarboxylate
  42768, rxn51599; Rhea 42768, 42769, 42770, 42771
S-Adenosyl-L-methionine + guanosine(1405) in 16S rRNA <=> S-Adenosyl-homocysteine + N(7)-methylguanosine(1405) in 16S rRNA
  42772, rxn51600; Rhea 42772, 42773, 42774, 42775; not balanced as written (CPDFORMERROR)
S-Adenosyl-L-methionine + adenosine(1408) in 16S rRNA <=> S-Adenosyl-homocysteine + H+ + N(1)-methyladenosine(1408) in 16S rRNA
  42776, rxn51601; Rhea 42776, 42777, 42778, 42779; not balanced as written (CPDFORMERROR)
4 S-Adenosyl-L-methionine + adenosine(1779)/adenosine(1780) in 18S rRNA <=> 4 S-Adenosyl-homocysteine + 4 H+ + N(6)-dimethyladenosine(1779)/N(6)-dimethyladenosine(1780) in 18S rRNA
  42780, rxn51602; Rhea 42780, 42781, 42782, 42783; not balanced as written (CPDFORMERROR)
2 S-Adenosyl-L-methionine + adenosine(2085) in 23S rRNA <=> 2 S-Adenosyl-homocysteine + 2 H+ + N(6)-dimethyladenosine(2085) in 23S rRNA
  42784, rxn51603; Rhea 42784, 42785, 42786, 42787; not balanced as written (CPDFORMERROR)
S-Adenosyl-L-methionine + cytidine(2498) in 23S rRNA <=> S-Adenosyl-homocysteine + H+ + 2'-O-methylcytidine(2498) in 23S rRNA
  42788, rxn51604; Rhea 42788, 42789, 42790, 42791; not balanced as written (CPDFORMERROR)
Palmitoyl-CoA + Cholesterol <=> CoA + Cholesteryl palmitate
  42792, rxn51605; dG'0 0.9 +/- 0.6 kcal/mol (eQuilibrator); MetaCyc RXN-20231; Rhea 42792, 42793, 42794, 42795
Cholesterol + Linoleoyl-CoA <=> CoA + Cholesteryl linoleate
  42796, rxn51606; dG'0 0.2 +/- 0.6 kcal/mol (eQuilibrator); MetaCyc RXN-20223; Rhea 42796, 42797, 42798, 42799
H4MPT + Sulfur-Acceptors <=> 2 H+ + 7,8-Dihydromethanopterin + Donor-H2
  42804, rxn51607; Rhea 42804, 42805, 42806, 42807; not balanced as written (CI:2)
3 H2O + 2 H+ + H2S + 3 oxidized coenzyme F420-(gamma-L-Glu)(n) <=> Sulfite + 3 reduced coenzyme F420-(gamma-L-Glu)(n)
  42808, rxn51608; Rhea 42808, 42809, 42810, 42811; not balanced as written (CPDFORMERROR)
Cholesterol + strcoa <=> CoA + cholesteryl octadecanoate
  42812, rxn51609; dG'0 0.2 +/- 0.6 kcal/mol (eQuilibrator); MetaCyc RXN-20218; Rhea 42812, 42813, 42814, 42815
Cholesterol + Arachidonyl-CoA <=> CoA + cholesteryl (5Z,8Z,11Z,14Z)-eicosatetraenoate
  42816, rxn51610; dG'0 0.2 +/- 0.6 kcal/mol (eQuilibrator); MetaCyc RXN-20232; Rhea 42816, 42817, 42818, 42819
2 NADH + 2 O2 + 2 H+ + Tetracenomycin A2 => H2O + 2 NAD + Tetracenomycin C
  42824, rxn51611; Rhea 42824, 42825, 42826, 42827
O2 + 2 H+ + 2-hydroxy-5-methyl-1-naphthoate + 2 reduced [2Fe-2S]-[ferredoxin] <=> H2O + 2,7-dihydroxy-5-methyl-1-naphthoate + 2 oxidized [2Fe-2S]-[ferredoxin]
  42828, rxn51612; Rhea 42828, 42829, 42830, 42831; not balanced as written (CPDFORMERROR)
5 NADPH + 12 H+ + Malonyl-CoA + 6 D-methylmalonyl-CoA => 2 H2O + 5 NADP + 7 CoA + 7 CO2 + Narbonolide
  42844, rxn51613; Rhea 42844, 42845, 42846, 42847
2 NADPH + S-Adenosyl-L-methionine + 3 H+ + 2 Malonyl-CoA + holo-[2-methylbutanoate polyketide synthase] <=> H2O + 2 NADP + 2 CoA + 2 CO2 + S-Adenosyl-homocysteine + (S)-2-methylbutanoyl-[2-methylbutanoate polyketide synthase]
  42852, rxn51614; Rhea 42852, 42853, 42854, 42855; not balanced as written (CPDFORMERROR)
H2O + 1,2-dioctanoyl-sn-glycero-3-diphosphate => Phosphate + H+ + 1,2-dioctanoyl-sn-glycero-3-phosphate
  42856, rxn51615; dG'0 -6.7 +/- 1.5 kcal/mol (dGPredictor); Rhea 42856, 42857, 42858, 42859
H2O + 1,2-dioctanoyl-sn-glycero-3-phosphate => Phosphate + 1,2-dicapryloyl-sn-glycerol
  42860, rxn51616; dG'0 -3.7 +/- 0.3 kcal/mol (eQuilibrator); Rhea 42860, 42861, 42862, 42863
Spermine + S-Adenosylmethioninamine <=> 2 H+ + 5-Methylthioadenosine + N(4)-aminopropylspermine
  42880, rxn51617; Rhea 42880, 42881, 42882, 42883
S-Adenosyl-L-methionine + L-glutaminyl-[peptide chain release factor] <=> S-Adenosyl-homocysteine + H+ + N(5)-methyl-L-glutaminyl-[peptide chain release factor]
  42896, rxn51618; Rhea 42896, 42897, 42898, 42899; not balanced as written (CPDFORMERROR)
S-Adenosyl-L-methionine + guanosine(745) in 23S rRNA <=> S-Adenosyl-homocysteine + H+ + N(1)-methylguanosine(745) in 23S rRNA
  42900, rxn51619; Rhea 42900, 42901, 42902, 42903; not balanced as written (CPDFORMERROR)
S-Adenosyl-L-methionine + guanosine(748) in 23S rRNA <=> S-Adenosyl-homocysteine + H+ + N(1)-methylguanosine(748) in 23S rRNA
  42904, rxn51620; Rhea 42904, 42905, 42906, 42907; not balanced as written (CPDFORMERROR)
S-Adenosyl-L-methionine + uridine(1939) in 23S rRNA <=> S-Adenosyl-homocysteine + H+ + 5-methyluridine(1939) in 23S rRNA
  42908, rxn51621; Rhea 42908, 42909, 42910, 42911; not balanced as written (CPDFORMERROR)
S-Adenosyl-L-methionine + cytidine(1962) in 23S rRNA <=> S-Adenosyl-homocysteine + H+ + 5-methylcytidine(1962) in 23S rRNA
  42912, rxn51622; Rhea 42912, 42913, 42914, 42915; not balanced as written (CPDFORMERROR)
2 S-Adenosyl-L-methionine + 2 reduced [2Fe-2S]-[ferredoxin] + adenosine(2503) in 23S rRNA <=> S-Adenosyl-homocysteine + L-Methionine + 5'-Deoxyadenosine + 2 oxidized [2Fe-2S]-[ferredoxin] + 2-methyladenosine(2503) in 23S rRNA
  42916, rxn51623; Rhea 42916, 42917, 42918, 42919; not balanced as written (CPDFORMERROR)
S-Adenosyl-L-methionine + uridine(1498) in 16S rRNA <=> S-Adenosyl-homocysteine + H+ + N(3)-methyluridine(1498) in 16S rRNA
  42920, rxn51624; Rhea 42920, 42921, 42922, 42923; not balanced as written (CPDFORMERROR)
S-Adenosyl-L-methionine + cytidine(1402) in 16S rRNA <=> S-Adenosyl-homocysteine + H+ + 2'-O-methylcytidine(1402) in 16S rRNA
  42924, rxn51625; Rhea 42924, 42925, 42926, 42927; not balanced as written (CPDFORMERROR)
S-Adenosyl-L-methionine + cytidine(1402) in 16S rRNA <=> S-Adenosyl-homocysteine + H+ + N(4)-methylcytidine(1402) in 16S rRNA
  42928, rxn51626; Rhea 42928, 42929, 42930, 42931; not balanced as written (CPDFORMERROR)
S-Adenosyl-L-methionine + cytidine(32) in tRNA <=> S-Adenosyl-homocysteine + H+ + 2'-O-methylcytidine(32) in tRNA
  42932, rxn51627; Rhea 42932, 42933, 42934, 42935; not balanced as written (CPDFORMERROR)
S-Adenosyl-L-methionine + Uridine32-in-tRNA <=> S-Adenosyl-homocysteine + H+ + 2'-O-methyluridine(32) in tRNA
  42936, rxn51628; Rhea 42936, 42937, 42938, 42939; not balanced as written (CPDFORMERROR)
S-Adenosyl-L-methionine + cytidine(34) in tRNA precursor <=> S-Adenosyl-homocysteine + H+ + 5-methylcytidine(34) in tRNA precursor
  42940, rxn51629; Rhea 42940, 42941, 42942, 42943; not balanced as written (CPDFORMERROR)
S-Adenosyl-L-methionine + cytidine(40) in tRNA precursor <=> S-Adenosyl-homocysteine + H+ + 5-methylcytidine(40) in tRNA precursor
  42944, rxn51630; Rhea 42944, 42945, 42946, 42947; not balanced as written (CPDFORMERROR)
S-Adenosyl-L-methionine + cytidine(48) in tRNA <=> S-Adenosyl-homocysteine + H+ + 5-methylcytidine(48) in tRNA
  42948, rxn51631; Rhea 42948, 42949, 42950, 42951; not balanced as written (CPDFORMERROR)
S-Adenosyl-L-methionine + cytidine(49) in tRNA <=> S-Adenosyl-homocysteine + H+ + 5-methylcytidine(49) in tRNA
  42952, rxn51632; Rhea 42952, 42953, 42954, 42955; not balanced as written (CPDFORMERROR)
S-Adenosyl-L-methionine + cytidine(38) in tRNA <=> S-Adenosyl-homocysteine + H+ + 5-methylcytidine(38) in tRNA
  42956, rxn51633; Rhea 42956, 42957, 42958, 42959; not balanced as written (CPDFORMERROR)
NAD + H+ + 2 reduced [nitric oxide reductase rubredoxin domain] <=> NADH + 2 oxidized [nitric oxide reductase rubredoxin domain]
  42960, rxn51634; Rhea 42960, 42961, 42962, 42963; not balanced as written (CPDFORMERROR)
uridine(54/55) in tRNA <=> pseudouridine(54/55) in tRNA
  42964, rxn51635; Rhea 42964, 42965, 42966, 42967; not balanced as written (CPDFORMERROR)
S-Adenosyl-L-methionine + cytidine(56) in tRNA <=> S-Adenosyl-homocysteine + H+ + 2'-O-methylcytidine(56) in tRNA
  42968, rxn51636; Rhea 42968, 42969, 42970, 42971; not balanced as written (CPDFORMERROR)
Phosphatidylglycerol + a 1,2-diacyl-sn-glycero-3-phosphoethanolamine <=> Aminoethanol + a cardiolipin
  42972, rxn51637; Rhea 42972, 42973, 42974, 42975
Geranylgeranyl diphosphate => PPi + cembrene C
  42988, rxn51638; Rhea 42988, 42989, 42990, 42991
H2O + Geranylgeranyl diphosphate => PPi + (R)-nephthenol
  42992, rxn51639; Rhea 42992, 42993, 42994, 42995
Geranylgeranyl diphosphate => PPi + Neocembrene
  42996, rxn51640; Rhea 42996, 42997, 42998, 42999
Homocysteine <=> H+ + H2S + 2-aminobut-2-enoate
  43012, rxn51641; Rhea 43012, 43013, 43014, 43015
S-Alkyl-L-cysteine <=> Dehydroalanine + Thiol
  43016, rxn51642; Rhea 43016, 43017, 43018, 43019, 43024, 43025
Palmitoyl-CoA + Hexadecasphinganine <=> CoA + H+ + N-hexadecanoylhexadecasphinganine
  43040, rxn51643; dG'0 -6.0 +/- 0.6 kcal/mol (eQuilibrator); Rhea 43040, 43041, 43042, 43043
strcoa + Hexadecasphinganine <=> CoA + H+ + N-octadecanoylhexadecasphinganine
  43044, rxn51644; dG'0 -6.7 +/- 0.5 kcal/mol (eQuilibrator); Rhea 43044, 43045, 43046, 43047
5 NADPH + 11 H+ + Malonyl-CoA + 5 D-methylmalonyl-CoA => 2 H2O + 5 NADP + 6 CoA + 6 CO2 + 10-Deoxymethynolide
  43056, rxn51645; Rhea 43056, 43057, 43058, 43059
monacolin J acid + (S)-2-methylbutanoyl-[2-methylbutanoate polyketide synthase] <=> lovastatin acid + holo-[2-methylbutanoate polyketide synthase]
  43064, rxn51646; Rhea 43064, 43065, 43066, 43067; not balanced as written (CPDFORMERROR)
3 O2 + beta-amyrin + 3 reduced [NADPH--hemoprotein reductase] <=> 4 H2O + 4 H+ + Caryophyllin + 3 oxidized [NADPH--hemoprotein reductase]
  43068, rxn51647; Rhea 43068, 43069, 43070, 43071; not balanced as written (CPDFORMERROR)
O2 + beta-amyrin + reduced [NADPH--hemoprotein reductase] <=> H2O + H+ + 3beta-erythrodiol + oxidized [NADPH--hemoprotein reductase]
  43072, rxn51648; Rhea 43072, 43073, 43074, 43075; not balanced as written (CPDFORMERROR)
O2 + 3beta-erythrodiol + reduced [NADPH--hemoprotein reductase] <=> 2 H2O + H+ + oleanolic aldehyde + oxidized [NADPH--hemoprotein reductase]
  43076, rxn51649; Rhea 43076, 43077, 43078, 43079; not balanced as written (CPDFORMERROR)
O2 + oleanolic aldehyde + reduced [NADPH--hemoprotein reductase] <=> H2O + 2 H+ + Caryophyllin + oxidized [NADPH--hemoprotein reductase]
  43080, rxn51650; Rhea 43080, 43081, 43082, 43083; not balanced as written (CPDFORMERROR)
S-Adenosyl-L-methionine + cytidine(34) in tRNA <=> S-Adenosyl-homocysteine + H+ + 2'-O-methylcytidine(34) in tRNA
  43084, rxn51651; Rhea 43084, 43085, 43086, 43087; not balanced as written (CPDFORMERROR)
S-Adenosyl-L-methionine + 5-carboxymethylaminomethyluridine(34) in tRNA(Leu) <=> S-Adenosyl-homocysteine + H+ + 5-carboxymethylaminomethyl-2'-O-methyluridine(34) in tRNA(Leu)
  43088, rxn51652; Rhea 43088, 43089, 43090, 43091; not balanced as written (CPDFORMERROR)
S-Adenosyl-L-methionine + guanosine(2535) in 23S rRNA <=> S-Adenosyl-homocysteine + H+ + N(1)-methylguanosine(2535) in 23S rRNA
  43096, rxn51653; Rhea 43096, 43097, 43098, 43099; not balanced as written (CPDFORMERROR)
S-Adenosyl-L-methionine + Uridine44-in-tRNA-Ser <=> S-Adenosyl-homocysteine + H+ + 2'-O-methyluridine(44) in tRNA(Ser)
  43100, rxn51654; Rhea 43100, 43101, 43102, 43103; not balanced as written (CPDFORMERROR)
O2 + 2 H+ + Donor-H2 + an N-acyleicosasphinganine <=> 2 H2O + Sulfur-Acceptors + an N-acyleicosasphing-4-enine
  43104, rxn51655; Rhea 43104, 43105, 43106, 43107; not balanced as written (CI:-2)
H2O + N2 + 2 Fe(III)-[cytochrome c] <=> 2 H+ + Nitrous oxide + 2 Fe(II)-[cytochrome c]
  43108, rxn51656; Rhea 43108, 43109, 43110, 43111; not balanced as written (CPDFORMERROR)
O2 + 2 H+ + N-octanoylsphinganine + 2 Fe(II)-[cytochrome b5] <=> H2O + N-octanoyl-4-hydroxysphinganine + 2 Fe(III)-[cytochrome b5]
  43116, rxn51657; Rhea 43116, 43117, 43118, 43119; not balanced as written (CPDFORMERROR)
2 S-Adenosyl-L-methionine + guanosine(10) in tRNA <=> 2 S-Adenosyl-homocysteine + 2 H+ + N(2)-dimethylguanosine(10) in tRNA
  43124, rxn51658; Rhea 43124, 43125, 43126, 43127; not balanced as written (CPDFORMERROR)
S-Adenosyl-L-methionine + guanosine(10) in tRNA <=> S-Adenosyl-homocysteine + H+ + N(2)-methylguanosine(10) in tRNA
  43128, rxn51659; Rhea 43128, 43129, 43130, 43131; not balanced as written (CPDFORMERROR)
S-Adenosyl-L-methionine + N(2)-methylguanosine(10) in tRNA <=> S-Adenosyl-homocysteine + H+ + N(2)-dimethylguanosine(10) in tRNA
  43132, rxn51660; Rhea 43132, 43133, 43134, 43135; not balanced as written (CPDFORMERROR)
4 S-Adenosyl-L-methionine + guanosine(26)/guanosine(27) in tRNA <=> 4 S-Adenosyl-homocysteine + 4 H+ + N(2)-dimethylguanosine(26)/N(2)-dimethylguanosine(27) in tRNA
  43136, rxn51661; Rhea 43136, 43137, 43138, 43139; not balanced as written (CPDFORMERROR)
2 S-Adenosyl-L-methionine + guanosine(26) in tRNA <=> 2 S-Adenosyl-homocysteine + 2 H+ + N(2)-dimethylguanosine(26) in tRNA
  43140, rxn51662; Rhea 43140, 43141, 43142, 43143; not balanced as written (CPDFORMERROR)
S-Adenosyl-L-methionine + adenosine(22) in tRNA <=> S-Adenosyl-homocysteine + H+ + N(1)-methyladenosine(22) in tRNA
  43144, rxn51663; Rhea 43144, 43145, 43146, 43147; not balanced as written (CPDFORMERROR)
S-Adenosyl-L-methionine + adenosine(9) in tRNA <=> S-Adenosyl-homocysteine + H+ + N(1)-methyladenosine(9) in tRNA
  43148, rxn51664; Rhea 43148, 43149, 43150, 43151; not balanced as written (CPDFORMERROR)
S-Adenosyl-L-methionine + adenosine(58) in tRNA <=> S-Adenosyl-homocysteine + H+ + N(1)-methyladenosine(58) in tRNA
  43152, rxn51665; Rhea 43152, 43153, 43154, 43155; not balanced as written (CPDFORMERROR)
S-Adenosyl-L-methionine + guanosine(9) in tRNA <=> S-Adenosyl-homocysteine + H+ + N(1)-methylguanosine(9) in tRNA
  43156, rxn51666; Rhea 43156, 43157, 43158, 43159; not balanced as written (CPDFORMERROR)
S-Adenosyl-L-methionine + adenosine(37) in tRNA1(Val) <=> S-Adenosyl-homocysteine + H+ + N(6)-methyladenosine(37) in tRNA1(Val)
  43160, rxn51667; Rhea 43160, 43161, 43162, 43163; not balanced as written (CPDFORMERROR)
7-Cyano-7-deazaguanine + guanosine(15) in tRNA <=> Guanine + 7-cyano-7-carbaguanosine(15) in tRNA
  43164, rxn51668; Rhea 43164, 43165, 43166, 43167; not balanced as written (CPDFORMERROR)
H2O + H+ + adenosine(34) in tRNA <=> NH3 + inosine(34) in tRNA
  43168, rxn51669; Rhea 43168, 43169, 43170, 43171; not balanced as written (CPDFORMERROR)
S-Adenosyl-L-methionine + guanosine(1575) in yeast 18S rRNA <=> S-Adenosyl-homocysteine + N(7)-methylguanosine(1575) in yeast 18S rRNA
  43172, rxn51670; Rhea 43172, 43173, 43174, 43175; not balanced as written (CPDFORMERROR)
S-Adenosyl-L-methionine + cytidine(2870) in 25S rRNA <=> S-Adenosyl-homocysteine + H+ + 5-methylcytidine(2870) in 25S rRNA
  43176, rxn51671; Rhea 43176, 43177, 43178, 43179; not balanced as written (CPDFORMERROR)
S-Adenosyl-L-methionine + cytidine(2278) in 25S rRNA <=> S-Adenosyl-homocysteine + H+ + 5-methylcytidine(2278) in 25S rRNA
  43180, rxn51672; Rhea 43180, 43181, 43182, 43183; not balanced as written (CPDFORMERROR)
S-Adenosyl-L-methionine + uridine(2843) in 25S rRNA <=> S-Adenosyl-homocysteine + H+ + N(3)-methyluridine(2843) in 25S rRNA
  43184, rxn51673; Rhea 43184, 43185, 43186, 43187; not balanced as written (CPDFORMERROR)
S-Adenosyl-L-methionine + uridine(2634) in 25S rRNA <=> S-Adenosyl-homocysteine + H+ + N(3)-methyluridine(2634) in 25S rRNA
  43188, rxn51674; Rhea 43188, 43189, 43190, 43191; not balanced as written (CPDFORMERROR)
S-Adenosyl-L-methionine + cytidine(4) in tRNA(Gly)(GCC) <=> S-Adenosyl-homocysteine + H+ + 2'-O-methylcytidine(4) in tRNA(Gly)(GCC)
  43192, rxn51675; Rhea 43192, 43193, 43194, 43195; not balanced as written (CPDFORMERROR)
S-Adenosyl-L-methionine + adenosine(4) in tRNA(His) <=> S-Adenosyl-homocysteine + H+ + 2'-O-methyladenosine(4) in tRNA(His)
  43196, rxn51676; Rhea 43196, 43197, 43198, 43199; not balanced as written (CPDFORMERROR)
S-Adenosyl-L-methionine + cytidine(1920) in 23S rRNA <=> S-Adenosyl-homocysteine + H+ + 2'-O-methylcytidine(1920) in 23S rRNA
  43200, rxn51677; Rhea 43200, 43201, 43202, 43203; not balanced as written (CPDFORMERROR)
S-Adenosyl-L-methionine + cytidine(1409) in 16S rRNA <=> S-Adenosyl-homocysteine + H+ + 2'-O-methylcytidine(1409) in 16S rRNA
  43204, rxn51678; Rhea 43204, 43205, 43206, 43207; not balanced as written (CPDFORMERROR)
S-Adenosyl-L-methionine + carboxymethyluridine(34) in tRNA <=> S-Adenosyl-homocysteine + 5-(2-methoxy-2-oxoethyl)uridine(34) in tRNA
  43208, rxn51679; Rhea 43208, 43209, 43210, 43211; not balanced as written (CPDFORMERROR)
S-Adenosyl-L-methionine + adenosine(1067) in 23S rRNA <=> S-Adenosyl-homocysteine + H+ + 2'-O-methyladenosine(1067) in 23S rRNA
  43212, rxn51680; Rhea 43212, 43213, 43214, 43215; not balanced as written (CPDFORMERROR)
Cerebrosterol + CPD-17523 <=> 1-Palmitoylglycerophosphocholine + (24S)-24-hydroxycholesterol ester
  43216, rxn51681; Rhea 43216, 43217, 43218, 43219
S-Adenosyl-L-methionine + guanosine(1516) in 16S rRNA <=> S-Adenosyl-homocysteine + H+ + N(2)-methylguanosine(1516) in 16S rRNA
  43220, rxn51682; Rhea 43220, 43221, 43222, 43223; not balanced as written (CPDFORMERROR)
Cerebrosterol + 1-16:0-2-18:2-phosphatidylcholine <=> 1-Palmitoylglycerophosphocholine + (24S)-hydroxycholesterol 3-linoleoate
  43224, rxn51683; dG'0 0.5 +/- 0.2 kcal/mol (eQuilibrator); Rhea 43224, 43225, 43226, 43227
S-Adenosyl-L-methionine + L-glutamine(104)-[histone H2A] <=> S-Adenosyl-homocysteine + H+ + N(5)-methyl-L-glutamine(104)-[histone H2A]
  43228, rxn51684; Rhea 43228, 43229, 43230, 43231; not balanced as written (CPDFORMERROR)
H2O + 1,2-(9Z, 12Z-octadecadienoyl)-sn-glycero-3-phosphate => Phosphate + 1,2-di-(9Z,12Z-octadecadienoyl)-sn-glycerol
  43240, rxn51685; dG'0 -3.7 +/- 0.3 kcal/mol (eQuilibrator); Rhea 43240, 43241, 43242, 43243
H2O + 1,2-(9Z-octadecenoyl)-sn-glycero-3-phosphate => Phosphate + 1,2-diolein
  43244, rxn51686; dG'0 -3.7 +/- 0.3 kcal/mol (eQuilibrator); Rhea 43244, 43245, 43246, 43247
H2O + 1,2-di-(5Z,8Z,11Z,14Z)-eicosatetraenoyl-sn-glycero-3-phosphate => Phosphate + 1,2-di-(5Z,8Z,11Z,14Z)-eicosatetraenoyl-sn-glycerol
  43248, rxn51687; dG'0 -3.7 +/- 0.3 kcal/mol (eQuilibrator); Rhea 43248, 43249, 43250, 43251
H2O + 1,2-di-(4Z,7Z,10Z,13Z,16Z,19Z-docosahexaenoyl)-sn-glycero-3-phosphate => Phosphate + 1,2-di-(4Z,7Z,10Z,13Z,16Z,19Z-docosahexaenoyl)-sn-glycerol
  43252, rxn51688; dG'0 -3.7 +/- 0.3 kcal/mol (eQuilibrator); Rhea 43252, 43253, 43254, 43255
H2O + 1-16:0-2-18:2-phosphatidate => Phosphate + 1-hexadecanoyl-2-(9Z,12Z-octadecadienoyl)-sn-glycerol
  43256, rxn51689; dG'0 -3.7 +/- 0.3 kcal/mol (eQuilibrator); Rhea 43256, 43257, 43258, 43259
H2O + 1-hexadecanoyl-2-(5Z,8Z,11Z,14Z-eicosatetraenoyl)-sn-glycero-3-phosphate => Phosphate + 1-hexadecanoyl-2-(5Z,8Z,11Z,14Z-eicosatetraenoyl)-sn-glycerol
  43260, rxn51690; dG'0 -3.7 +/- 0.3 kcal/mol (eQuilibrator); Rhea 43260, 43261, 43262, 43263
Icosanoyl-CoA + 1-Palmitoylglycerophosphocholine <=> CoA + 1-hexadecanoyl-2-eicosanoyl-sn-glycero-3-phosphocholine
  43264, rxn51691; dG'0 -0.3 +/- 0.6 kcal/mol (eQuilibrator); Rhea 43264, 43265, 43266, 43267
UDP-GalNAc + ganglioside GM3 <=> UDP + H+ + ganglioside GM2
  43268, rxn51692; Rhea 43268, 43269, 43270, 43271
UDP-GalNAc + ganglioside GD3 <=> UDP + H+ + ganglioside GD2
  43272, rxn51693; Rhea 43272, 43273, 43274, 43275
UDP-GalNAc + ganglioside GD1a <=> UDP + H+ + ganglioside GalNAc-GD1a
  43276, rxn51694; Rhea 43276, 43277, 43278, 43279
H2O + 1-hexadecanoyl-2-(4Z,7Z,10Z,13Z,16Z,19Z-docosahexaenoyl)-sn-glycero-3-phosphate => Phosphate + 1-hexadecanoyl-2-(4Z,7Z,10Z,13Z,16Z,19Z-docosahexaenoyl)-sn-glycerol
  43280, rxn51695; dG'0 -3.7 +/- 0.3 kcal/mol (eQuilibrator); Rhea 43280, 43281, 43282, 43283
H2O + 1-stearoyl-2-oleoyl-sn-glycerol 3-phosphate => Phosphate + 1-octadecanoyl-2-(9Z-octadecenoyl)-sn-glycerol
  43284, rxn51696; dG'0 -3.7 +/- 0.3 kcal/mol (eQuilibrator); Rhea 43284, 43285, 43286, 43287
H2O + 1-18:0-2-18:2-phosphatidate => Phosphate + 1-octadecanoyl-2-(9Z,12Z)-octadecadienoyl-sn-glycerol
  43288, rxn51697; dG'0 -3.7 +/- 0.3 kcal/mol (eQuilibrator); Rhea 43288, 43289, 43290, 43291
H2O + 1-octadecanoyl-2-(5Z,8Z,11Z,14Z-eicosatetraenoyl)-sn-glycero-3-phosphate => Phosphate + 1-octadecanoyl-2-(5Z,8Z,11Z,14Z-eicosatetraenoyl)-sn-glycerol
  43292, rxn51698; dG'0 -3.7 +/- 0.3 kcal/mol (eQuilibrator); Rhea 43292, 43293, 43294, 43295
H2O + 1-octadecanoyl-2-(4Z,7Z,10Z,13Z,16Z,19Z-docosahexaenoyl)-sn-glycero-3-phosphate => Phosphate + 1-octadecanoyl-2-(4Z,7Z,10Z,13Z,16Z,19Z-docosahexaenoyl)-sn-glycerol
  43296, rxn51699; dG'0 -3.7 +/- 0.3 kcal/mol (eQuilibrator); Rhea 43296, 43297, 43298, 43299
UDP-GalNAc + alpha-N-glycoloylneuraminosyl-(2->3)-beta-D-galactosyl-(1->4)-N-acetyl-beta-D-glucosaminyl-(1->3)-beta-D-galactosyl-(1->4)-beta-D-glucosyl-(1<->1')-ceramide <=> UDP + H+ + N-acetyl-beta-D-galactosaminyl-(1->4)-[alpha-N-glycoloylneuraminosyl-(2->3)]-beta-D-galactosyl-(1->4)-N-acetyl-beta-D-glucosaminyl-(1->3)-beta-D-galactosyl-(1->4)-beta-D-glucosyl-(1<->1')-ceramide
  43300, rxn51700; Rhea 43300, 43301, 43302, 43303
3-phosphoadenylylsulfate + beta-D-Gal-(1<->1')-Cer <=> Adenosine 3-5-bisphosphate + H+ + 1-(3-O-sulfo-beta-D-galactosyl)-ceramide
  43304, rxn51701; Rhea 43304, 43305, 43306, 43307
ATP + 1-hexadecanoyl-sn-glycerol <=> ADP + H+ + 1-Palmitoylglycerol 3-phosphate
  43308, rxn51702; dG'0 -2.6 +/- 0.4 kcal/mol (eQuilibrator); Rhea 43308, 43309, 43310, 43311
ATP + N-(hexanoyl)sphing-4-enine <=> ADP + H+ + N-hexanoylsphing-4-enine 1-phosphate
  43312, rxn51703; dG'0 -2.6 +/- 0.4 kcal/mol (eQuilibrator); Rhea 43312, 43313, 43314, 43315
ATP + 2-Arachidonoylglycerol <=> ADP + H+ + 2-(5Z,8Z,11Z,14Z-eicosatetraenoyl)-sn-glycero-3-phosphate
  43316, rxn51704; dG'0 -2.6 +/- 0.4 kcal/mol (eQuilibrator); Rhea 43316, 43317, 43318, 43319
Sphingomyelin + 1-(9Z-octadecenoyl)-2-acyl-sn-3-glycerol <=> an N-acylsphing-4-enine + a 1-(9Z-octadecenoyl)-2-acyl-sn-glycero-3-phosphocholine
  43320, rxn51705; Rhea 43320, 43321, 43322, 43323
1,2-dihexadecanoyl-sn-glycero-3-phosphocholine + an N-acylsphing-4-enine <=> Sphingomyelin + 1,2-dipalmitoylglycerol
  43324, rxn51706; Rhea 43324, 43325, 43326, 43327
ATP + 1-(5Z,8Z,11Z,14Z-eicosatetraenoyl)-sn-glycerol <=> ADP + H+ + 1-(5Z,8Z,11Z,14Z-eicosatetraenoyl)-sn-glycero-3-phosphate
  43328, rxn51707; dG'0 -2.6 +/- 0.4 kcal/mol (eQuilibrator); Rhea 43328, 43329, 43330, 43331
2 S-Adenosyl-L-methionine + 2 reduced [2Fe-2S]-[ferredoxin] + adenosine(37) in tRNA <=> S-Adenosyl-homocysteine + L-Methionine + 5'-Deoxyadenosine + 2 oxidized [2Fe-2S]-[ferredoxin] + 2-methyladenosine(37) in tRNA
  43332, rxn51708; Rhea 43332, 43333, 43334, 43335; not balanced as written (CPDFORMERROR)
Donor-H2 + S-sulfanyl-L-cysteinyl-[cysteine desulfurase] + [sulfur-carrier protein ThiS]-C-terminal Gly-Gly-AMP <=> AMP + H+ + Sulfur-Acceptors + L-cysteinyl-[cysteine desulfurase] + [sulfur-carrier protein ThiS]-C-terminal Gly-NH-CH2-C(O)SH
  43340, rxn51710; Rhea 43340, 43341, 43342, 43343; not balanced as written (CPDFORMERROR)
ATP + H+ + [sulfur-carrier protein ThiS]-C-terminal Gly-Gly <=> PPi + [sulfur-carrier protein ThiS]-C-terminal Gly-Gly-AMP
  43344, rxn51711; Rhea 43344, 43345, 43346, 43347; not balanced as written (CPDFORMERROR)
UDP-glucose + an N-acylsphinganine <=> UDP + H+ + Glucosyl-acyl-sphinganines
  43360, rxn51715; Rhea 43360, 43361, 43362, 43363
UDP-glucose + L-erythro-N-acylsphing-4-enine <=> UDP + H+ + beta-D-glucosyl-L-erythro-N-acylsphing-4-enine
  43364, rxn51716; Rhea 43364, 43365, 43366, 43367
3 H+ + 3 Malonyl-CoA + Lauroyl-CoA <=> 4 CoA + 3 CO2 + 4-hydroxy-6-(2-oxotridecyl)pyran-2-one
  43368, rxn51717; Rhea 43368, 43369, 43370, 43371
dTDPglucose + an N-acylsphing-4-enine <=> H+ + dTDP + Glucocerebroside
  43372, rxn51718; Rhea 43372, 43373, 43374, 43375
Phosphate + 5'-deoxyinosine <=> HYXN + 5-Deoxyribose-1-phosphate
  43376, rxn51719; dG'0 2.1 +/- 1.6 kcal/mol (dGPredictor); Rhea 43376, 43377, 43378, 43379
H2O + N(omega)-phospho-L-arginyl-[protein] <=> Phosphate + L-Arginyl-protein
  43380, rxn51720; Rhea 43380, 43381, 43382, 43383; not balanced as written (CPDFORMERROR)
ATP + L-Arginyl-protein <=> ADP + H+ + N(omega)-phospho-L-arginyl-[protein]
  43384, rxn51721; Rhea 43384, 43385, 43386, 43387; not balanced as written (CPDFORMERROR)
ATP + 1-octadecanoyl-2-(5Z,8Z,11Z,14Z)-eicosatetraenoyl-sn-glycero-3-phospho-1D-myo-inositol 4,5-bisphosphate <=> ADP + H+ + 1-octadecanoyl-2-(5Z,8Z,11Z,14Z-eicosatetraenoyl)-sn-glycero-3-phospho-(1D-myo-inositol 3,4,5-triphosphate)
  43396, rxn51722; dG'0 -4.9 +/- 0.4 kcal/mol (eQuilibrator); Rhea 43396, 43397, 43398, 43399
UDP-D-galactopyranose + N-(2-hydroxy-hexanoyl)-sphing-4-enine <=> UDP + H+ + N-(2-hydroxy-hexanoyl)-beta-D-galactosyl-sphing-4-enine
  43400, rxn51723; dG'0 -3.0 +/- 0.5 kcal/mol (eQuilibrator); Rhea 43400, 43401, 43402, 43403
UDP-D-galactopyranose + N-(2-hydroxy-hexanoyl)-sphinganine <=> UDP + H+ + N-(2-hydroxyhexanoyl)-beta-D-galactosylsphinganine
  43404, rxn51724; dG'0 -3.0 +/- 0.5 kcal/mol (eQuilibrator); Rhea 43404, 43405, 43406, 43407
Sphinganine + UDP-D-galactopyranose <=> UDP + H+ + beta-D-galactosyl-(1<->1')-sphinganine
  43408, rxn51725; dG'0 -3.0 +/- 0.5 kcal/mol (eQuilibrator); Rhea 43408, 43409, 43410, 43411
H2O + a D-galactosylceramide <=> Galactose + an N-acyl-sphingoid base
  43412, rxn51726; Rhea 43412, 43413, 43414, 43415
ATP + 1-Hexadecanoyl-2-(9Z-octadecenoyl)-sn-glycerol <=> ADP + H+ + 1-hexadecanoyl-2-(9Z-octadecenoyl)-sn-glycero-3-phosphate
  43416, rxn51727; dG'0 -2.6 +/- 0.4 kcal/mol (eQuilibrator); Rhea 43416, 43417, 43418, 43419
ATP + 1-oleoyl-2-palmitoyl-glycerol <=> ADP + H+ + 1-(9Z-octadecenoyl)-2-hexadecanoyl-sn-glycero-3-phosphate
  43420, rxn51728; dG'0 -2.6 +/- 0.4 kcal/mol (eQuilibrator); Rhea 43420, 43421, 43422, 43423
ATP + 1-octadecanoyl-2-(9Z-octadecenoyl)-sn-glycerol <=> ADP + H+ + 1-stearoyl-2-oleoyl-sn-glycerol 3-phosphate
  43424, rxn51729; dG'0 -2.6 +/- 0.4 kcal/mol (eQuilibrator); Rhea 43424, 43425, 43426, 43427
ATP + 1,2-Didecanoylglycerol <=> ADP + H+ + 1,2-didecanoyl-sn-glycero-3-phosphate
  43428, rxn51730; dG'0 -2.6 +/- 0.4 kcal/mol (eQuilibrator); Rhea 43428, 43429, 43430, 43431
n-Butanol + 2 Fe(III)-[cytochrome c] <=> 2 H+ + Butanal + 2 Fe(II)-[cytochrome c]
  43432, rxn51731; Rhea 43432, 43433, 43434, 43435; not balanced as written (CPDFORMERROR)
Palmitate + Sphinganine <=> H2O + C16 dihydroceramide
  43440, rxn51732; Rhea 43440, 43441, 43442, 43443
ATP + 1,2-Dimyristyl-sn-glycerol <=> ADP + H+ + dimyristoyl phosphatidate
  43444, rxn51733; dG'0 -2.6 +/- 0.4 kcal/mol (eQuilibrator); Rhea 43444, 43445, 43446, 43447
H+ + Palmitoyl-CoA + oxidized [electron-transfer flavoprotein] <=> (2E)-Hexadecenoyl-CoA + Reduced electron-transferring flavoprotein
  43448, rxn51734; Rhea 43448, 43449, 43450, 43451; not balanced as written (CPDFORMERROR)
H+ + Pentanoyl-CoA + oxidized [electron-transfer flavoprotein] <=> Pent-2-enoyl-CoA + Reduced electron-transferring flavoprotein
  43456, rxn51735; Rhea 43456, 43457, 43458, 43459; not balanced as written (CPDFORMERROR)
2 H+ + 2 Malonyl-CoA + Lauroyl-CoA <=> 3 CoA + 2 CO2 + 4-hydroxy-6-undecylpyran-2-one
  43460, rxn51736; Rhea 43460, 43461, 43462, 43463
H+ + Hexanoyl-CoA + oxidized [electron-transfer flavoprotein] <=> (2E)-Hexenoyl-CoA + Reduced electron-transferring flavoprotein
  43464, rxn51737; Rhea 43464, 43465, 43466, 43467; not balanced as written (CPDFORMERROR)
O2 + 8,11,14-Icosatrienoate => (8Z,10E,14Z)-12-hydroperoxyeicosatrienoate
  43468, rxn51738; Rhea 43468, 43469, 43470, 43471
O2 + Docosahexaenoic acid => 14-hydroperoxy-(4Z,7Z,10Z,12E,16Z,19Z)-docosahexaenoate
  43472, rxn51739; Rhea 43472, 43473, 43474, 43475
O2 + Gamolenic acid => 10-hydroperoxy-(6Z,8E,12Z)-octadecatrienoate
  43476, rxn51740; Rhea 43476, 43477, 43478, 43479
O2 + 1-O-methyl-(5Z,8Z,11Z,14Z)-eicosatetraenoate => 1-O-methyl-8-hydroperoxy-(5Z,9E,11Z,14Z)-eicosatetraenoate
  43480, rxn51741; Rhea 43480, 43481, 43482, 43483
H2O + L-1-phosphatidyl-inositols <=> H+ + Inositol 1-phosphate + a 1,2-diacyl-sn-glycerol
  43484, rxn51742; Rhea 43484, 43485, 43486, 43487
NAD + 7(1)-hydroxychlorophyll a <=> NADH + H+ + chlorophyll b
  43488, rxn51743; Rhea 43488, 43489, 43490, 43491
NADP + 7(1)-hydroxychlorophyll a <=> NADPH + H+ + chlorophyll b
  43492, rxn51744; Rhea 43492, 43493, 43494, 43495
H2O + a ribonucleoside 3',5'-bisphosphate <=> Phosphate + a ribonucleoside 5'-phosphate
  43532, rxn51745; Rhea 43532, 43533, 43534, 43535
ATP + L-seryl-[isocitrate dehydrogenase] <=> ADP + H+ + O-phospho-L-seryl-[isocitrate dehydrogenase]
  43540, rxn51746; Rhea 43540, 43541, 43542, 43543; not balanced as written (CPDFORMERROR)
H2O + 1,2-dioctanoyl-sn-glycero-3-phospho-(1D-myo-inositol-3,4,5-trisphosphate) <=> Phosphate + 1,2-dioctanoyl-sn-glycero-3-phospho-(1D-myo-inositol-3,4-bisphosphate)
  43548, rxn51747; dG'0 -1.3 +/- 0.4 kcal/mol (eQuilibrator); Rhea 43548, 43549, 43550, 43551
H2O + 1,2-dioctanoyl-sn-glycero-3-phospho-(1D-myo-inositol-3,4,5-trisphosphate) <=> Phosphate + 1,2-dioctanoyl-sn-glycero-3-phospho-(1D-myo-inositol-4,5-bisphosphate)
  43552, rxn51748; dG'0 -1.3 +/- 0.4 kcal/mol (eQuilibrator); Rhea 43552, 43553, 43554, 43555
H2O + 1,2-dihexadecanoyl-sn-glycero-3-phospho-(1D-myo-inositol-3,4,5-trisphosphate) <=> Phosphate + 1,2-dihexadecanoyl-sn-glycero-3-phospho-(1D-myo-inositol-3,4-bisphosphate)
  43556, rxn51749; dG'0 -1.3 +/- 0.4 kcal/mol (eQuilibrator); Rhea 43556, 43557, 43558, 43559
H2O + 1,2-dihexadecanoyl-sn-glycero-3-phospho-(1D-myo-inositol-3,4,5-trisphosphate) <=> Phosphate + 1,2-dihexadecanoyl-sn-glycero-3-phospho-(1D-myo-inositol-4,5-bisphosphate)
  43560, rxn51750; dG'0 -1.3 +/- 0.4 kcal/mol (eQuilibrator); Rhea 43560, 43561, 43562, 43563
H2O + NAD + 3,6-anhydro-alpha-L-galactopyranose <=> NADH + 2 H+ + 3,6-anhydro-L-galactonate
  43568, rxn51751; Rhea 43568, 43569, 43570, 43571
H2O + D-Arginine + Sulfur-Acceptors <=> NH3 + 2 H+ + 2-Oxo-5-guanidinopentanoate + Donor-H2
  43572, rxn51752; Rhea 43572, 43573, 43574, 43575; not balanced as written (CI:2)
H2O + 1,2-dihexadecanoyl-sn-glycero-3-phospho-(1D-myo-inositol-4,5-bisphosphate) => Phosphate + 1,2-dihexadecanoyl-sn-glycero-3-phospho-(1D-myo-inositol-4-phosphate)
  43576, rxn51753; dG'0 -2.9 +/- 0.4 kcal/mol (eQuilibrator); Rhea 43576, 43577, 43578, 43579
D-Arginine + Sulfur-Acceptors <=> 2 H+ + Donor-H2 + 5-carbamimidamido-2-iminopentanoate
  43580, rxn51754; Rhea 43580, 43581, 43582, 43583; not balanced as written (CI:2)
UDP-D-galactopyranose + globoside NORint <=> UDP + H+ + globoside NOR2
  43588, rxn51755; Rhea 43588, 43589, 43590, 43591
NADPH + H+ + 3-oxoeicosanoyl-[ACP] <=> NADP + 3R-hydroxyeicosanoyl-[ACP]
  43600, rxn51756; Rhea 43600, 43601, 43602, 43603; not balanced as written (CPDFORMERROR)
H2O + 2 H+ + 1-Hydroxy-2-methyl-2-butenyl 4-diphosphate + Oxidized flavodoxin <=> 2-C-methyl-D-erythritol2-4-cyclodiphosphate + Reduced flavodoxin
  43604, rxn51757; Rhea 43604, 43605, 43606, 43607; not balanced as written (CPDFORMERROR)
H2O + ATP + Agmatine + cytidine(34) in tRNA(Ile2) <=> 2 Phosphate + AMP + 2 H+ + 2-agmatinylcytidine(34) in tRNA(Ile2)
  43608, rxn51758; Rhea 43608, 43609, 43610, 43611; not balanced as written (CPDFORMERROR)
S-Adenosyl-L-methionine + uridine(341) in tmRNA <=> S-Adenosyl-homocysteine + H+ + 5-methyluridine(341) in tmRNA
  43612, rxn51759; Rhea 43612, 43613, 43614, 43615; not balanced as written (CPDFORMERROR)
ATP + H+ + [molybdopterin-synthase sulfur-carrier protein]-C-terminal Gly-Gly <=> PPi + [molybdopterin-synthase sulfur-carrier protein]-C-terminal Gly-Gly-AMP
  43616, rxn51760; Rhea 43616, 43617, 43618, 43619; not balanced as written (CPDFORMERROR)
L-Phenylalanyl-tRNA(Phe) + an N-terminal L-alpha-aminoacyl-[protein] <=> tRNA(Phe) + an N-terminal L-phenylalanyl-L-alpha-aminoacyl-[protein]
  43632, rxn51761; Rhea 43632, 43633, 43634, 43635; not balanced as written (CPDFORMERROR)
H2O + NAD + N(6)-acetyl-L-lysyl-[protein] <=> Nicotinamide + O-Acetyl-ADP-ribose + L-lysyl-[protein]
  43636, rxn51762; Rhea 43636, 43637, 43638, 43639; not balanced as written (CPDFORMERROR)
Lauroyl-CoA + Malonyl-acyl-carrierprotein- <=> CoA + CO2 + 3-oxotetradecanoyl-acp
  43640, rxn51763; MetaCyc RXN1G-460; Rhea 43640, 43641, 43642, 43643
Myristoyl-CoA + Malonyl-acyl-carrierprotein- <=> CoA + CO2 + 3-oxohexadecanoyl-acp
  43644, rxn51764; Rhea 43644, 43645, 43646, 43647
Palmitoyl-CoA + Malonyl-acyl-carrierprotein- <=> CoA + CO2 + 3-Oxostearoyl-[acp]
  43648, rxn51765; Rhea 43648, 43649, 43650, 43651
Decanoyl-CoA + Malonyl-acyl-carrierprotein- <=> CoA + CO2 + 3-oxododecanoyl-acp
  43652, rxn51766; Rhea 43652, 43653, 43654, 43655
CTP + 1,2-diolein <=> H+ + CDP + 1,2-(9Z-octadecenoyl)-sn-glycero-3-phosphate
  43656, rxn51767; dG'0 -4.0 +/- 0.8 kcal/mol (eQuilibrator); Rhea 43656, 43657, 43658, 43659
ATP + Propionyl-CoA + H2CO3 <=> ADP + Phosphate + H+ + Methylmalonyl-CoA
  43660, rxn51768; dG'0 1.0 +/- 2.8 kcal/mol (openTECR); Rhea 43660, 43661, 43662, 43663
ATP + H2CO3 + Lignoceroyl-CoA <=> ADP + Phosphate + H+ + 2-carboxytetracosanoyl-CoA
  43664, rxn51769; dG'0 -2.5 +/- 0.4 kcal/mol (eQuilibrator); Rhea 43664, 43665, 43666, 43667
Linoleoyl-CoA + 1'-[1,2-di-(9Z,12Z-octadecadienoyl)-sn-glycero-3-phospho]-3'-[1-(9Z,12Z-octadecadienoyl)-sn-glycero-3-phospho]-glycerol <=> CoA + 1',3'-bis-[1,2-di-(9Z,12Z-octadecadienoyl)-sn-glycero-3-phospho]-glycerol
  43672, rxn51770; dG'0 -0.3 +/- 0.6 kcal/mol (eQuilibrator); Rhea 43672, 43673, 43674, 43675